Operon: ygjR
Species: Escherichia coli K-12 MG1655
Database: RegulonDB 14.5
Location: 3237311-3238297, forward strand
Promoter sequences: the transcription start is the capital letter

Genes in order:
1. ygjR (b3087): putative oxidoreductase YgjR

Transcription units:
- ygjR, from promoter ygjRp, start -29 from ygjR, sequence cgcagaaataatgcgtatctgcgcacgtcgaagatgaaaaaggcgtgctacattgacgacAgaatccctttatggagtatc. Weak evidence.
